7-dimethylallyltryptophan synthase
Rhea reaction RHEA:30563

Enzyme classification: EC 2.5.1.80, 7-dimethylallyltryptophan synthase
Equation: dimethylallyl diphosphate + L-tryptophan = 7-(3-methylbut-2-enyl)-L-tryptophan + diphosphate
Left side:
- dimethylallyl diphosphate [prenyl diphosphate(3−)]: CHEBI:57623; formula C5H9O7P2, charge -3; SMILES CC(C)=CCOP(=O)([O-])OP(=O)([O-])[O-]
- L-tryptophan [L-tryptophan zwitterion]: CHEBI:57912; formula C11H12N2O2, charge 0; SMILES [NH3+][C@@H](Cc1c[nH]c2ccccc12)C(=O)[O-]
Right side:
- 7-(3-methylbut-2-enyl)-L-tryptophan [7-(3-methylbut-2-enyl)-L-tryptophan zwitterion]: CHEBI:62497; formula C16H20N2O2, charge 0; SMILES CC(C)=CCc1cccc2c(C[C@H]([NH3+])C(=O)[O-])c[nH]c12
- diphosphate [diphosphate(3−)]: CHEBI:33019; formula HO7P2, charge -3; SMILES O=P([O-])([O-])OP(=O)([O-])O
Reaction SMILES (left to right): CC(C)=CCOP(=O)([O-])OP(=O)([O-])[O-].[NH3+][C@@H](CC1=CNC2=C1C=CC=C2)C(=O)[O-]>>CC(C)=CCC1=CC=CC2=C1NC=C2C[C@H]([NH3+])C(=O)[O-].O=P([O-])([O-])OP(=O)([O-])O
Status: approved, chemically balanced.
Cross-references: KEGG R09638; MetaCyc RXN-11191

Enzymes curated in Swiss-Prot (2 proteins, 2 organisms):
- Aspergillus fumigatus (strain ATCC MYA-4609 / CBS 101355 / FGSC A1100 / Af293) (Neosartorya fumigata): etpPT, 7-dimethylallyltryptophan synthase (Q4WYG3; experimental; PMID:17906140, PMID:18481055)
- Aspergillus fumigatus (strain CBS 144.89 / FGSC A1163 / CEA10) (Neosartorya fumigata): hasE, 7-dimethylallyltryptophan synthase hasE (B0XWK7; experimental; PMID:17906140, PMID:18481055)

Literature: PMID:18481055, PMID:17906140
